ASIP
Type: protein
Organism: Homo sapiens
Identifier: P42127
Protein name: Agouti-signaling protein

Targets:
ASIP up-regulates ATRN by binding. PMID 11137996
ASIP down-regulates the activity of MC1R by binding. PMID 14500544, PMID 20371771
ASIP down-regulates the activity of MC2R by binding. PMID 20371771
ASIP down-regulates the activity of MC3R by binding. PMID 20371771
ASIP down-regulates the activity of MC4R by binding. PMID 20371771
ASIP down-regulates the activity of MC5R by binding. PMID 20371771